Relations of Homo sapiens LEPROTL1 in Comparative Toxicogenomics Database, through Pathway Commons
Gene-to-gene relations here were derived automatically, often by joining two papers through a shared chemical. They need not mean that one gene acts on the other.

LEPROTL1 has its expression controlled by INS [PMID 28628672].
LEPROTL1 is affected by 2-methylcholine [PMID 21179406]; 3-isobutyl-1-methyl-7H-xanthine [PMID 28628672]; Delta(9)-tetrahydrocannabinol [PMID 32103029]; Lactic Acid [PMID 30851411]; N(alpha)-methyl-L-tryptophan [PMID 31054353]; Zinc deficiency [PMID 22171008]; acrolein [PMID 32699268]; all-trans-retinoic acid [PMID 33167477]; alpha-pinene [PMID 32699268]; atrazine [PMID 22378314]; benzene [PMID 19162166, 20036648]; bisphenol F [PMID 28628672]; cadmium atom [PMID 35301059]; dexamethasone [PMID 28628672]; indometacin [PMID 28628672]; ivermectin [PMID 32959892]; leflunomide [PMID 24136188, 28988120]; ozone [PMID 32699268]; paracetamol [PMID 21420995, 26690555]; rotenone [PMID 32937126, 33512557]; sunitinib [PMID 31533062]; valproic acid [PMID 25979313]; volatile organic compound [PMID 32699268].